astaxanthin biosynthesis (flowering plants) (part 2 of 2)

Organisms with evidence: Adonis aestivalis, Adonis aestivalis
Source: PlantCyc 17.0

Reactions in order (part 2 of 2):
6. 4'-hydroxyechinenone + an oxidized electron carrier => canthaxanthin + a reduced two electron carrier (EC 1.1.99; RXN-16410)
   enzyme: β,β-carotene-4-one dehydrogenase [Adonis aestivalis], encoded by hbfd1; evidence: PMID 15659105, 21862704. Note: The enzymatic activity to ketonize the 4-hydroxyl group of the carotenoid β-ring subsequently designated as carotenoid 4-hydroxy-beta-ring 4-dehydrogenase (HBFD) was identified in Adonis aestivalis using a visual detection screen: a β-carotene-accumulating E. coli strain was transformed with an Adonis aestivalis flower cDNA library. Dark orange colored colonies were selected and characterized with regard to their putative ability to form the ketocarotenoid 3S,3'S-astaxanthin. The cDNA's of two encoding genes (hbfd1 and 2) were isolated and used in transformed E. coli strains able to produce canthaxanthin. It could be shown that hbfd1 exhibited the enzymatic activity of successively ketonizing the activated 4- and 4'-hydroxyl groups of the respective carotenoid β-rings of 3,4,3',4'-tetradehydroisozeaxanthin and β,β-carotene-4-one yielding the corresponding β,β-carotene-4-one and canthaxanthin. This activity was formerly believed to be a spontaneous enol-keto tautomerization with favoring the keto-form in the equilibrium. It could be demonstrated that the ketonized 4- and 4'-groups were the prerequisite for the final step of the pathway, the 3- and 3'-hydroxylation of the carotenoin β-rings yielding eventually adonirubin, where the catalyzing enzymes encoded by cbfd1 and 2 only accepted the ketonized carotenoid β-rings as substrate.
   enzyme: β,β-carotene-4-one dehydrogenase [Adonis aestivalis], encoded by hbfd2; evidence: PMID 15659105, 21862704. Note: The enzymatic activity to ketonize the 4-hydroxyl group of the carotenoid β-ring subsequently designated as carotenoid 4-hydroxy-beta-ring 4-dehydrogenase (HBFD) was identified in Adonis aestivalis using a visual detection screen: a β-carotene-accumulating E. coli strain was transformed with an Adonis aestivalis flower cDNA library. Dark orange colored colonies were selected and characterized with regard to their putative ability to form the ketocarotenoid 3S,3'S-astaxanthin. The cDNA's of two encoding genes (hbfd1 and 2) were isolated and used in transformed E. coli strains able to produce canthaxanthin. It could be shown that hbfd2 exhibited the enzymatic activity of successively ketonizing the activated 4- and 4'-hydroxyl groups of the respective carotenoid β-rings of 3,4,3',4'-tetradehydroisozeaxanthin and β,β-carotene-4-one yielding the corresponding β,β-carotene-4-one and canthaxanthin. This activity was formerly believed to be a spontaneous enol-keto tautomerization with favoring the keto-form in the equilibrium. It could be demonstrated that the ketonized 4- and 4'-groups were the prerequisite for the final step of the pathway, the 3- and 3'-hydroxylation of the carotenoid β-rings yielding eventually adonirubin, where the catalyzing enzymes encoded by cbfd1 and 2 only accepted the ketonized carotenoid β-rings as substrate.
7. canthaxanthin + 2 reduced ferredoxin [iron-sulfur] cluster + dioxygen + 2 H+ => adonirubin + 2 oxidized ferredoxin [iron-sulfur] cluster + H2O (EC 1.14.99.-; RXN-8186)
   enzyme: canthaxanthin 3-hydroxylase [Haematococcus lacustris], encoded by CRTZ; inhibited by ellipticine; evidence: PMID 10524195, 11445069. Note: An E. coli transformant being able to produce β-carotene due to hosting carotenoid genes from the gram-negative bacteria Erwinia uredovora was utilized as an expression system for cDNA's isolated from cysts of Haematococcus pluvialis. A cDNA (CRTZ) was identified from a Haematococcus cyst cDNA library utilizing the β-carotene hydroxylase from Arabidopsis thaliana as screen probe. CRTZ was cloned and expressed in the genetic engineered E. coli strain and shown to encode a β-carotene 3,3'-hydroxylase catalyzing the symmetric hydroxylation of the 3- and 3'-positions of the β-ionone rings of canthaxanthin and adonirubin yielding adonirubin and 3S,3'S-astaxanthin, respectively. In addition, the CRTZ encoded β-carotene hydroxylase was able to accept all-trans-β-carotene forming β-cryptoxanthin and after further hydroxylation at the 3'-position zeaxanthin. The expression of CRTZ which occurs only in stress-induced cyst cells of Haematococcus pluvialis supports the view that the bifunctional β-carotene 3,3'-hydroxylase is involved in the making of 3S,3'S-astaxanthin. The exact mechanism of the reactions have not yet been fully elucidated but the requirement of oxygen, reduction equivalents and the complete abolishment of 3S,3'S-astaxanthin production when a cytochrome P450 specific inhibitor was used and only canthaxanthin accumulated strongly indicates the involvement of a cytochrome P450 dependent hydroxylase.
   enzyme: canthaxanthin 3-hydroxylase [Adonis aestivalis], encoded by cbfd2; evidence: PMID 15659105, 21862704. Note: The enzymatic activity of a carotenoid β-ring 4-hydroxylase and β-ring 3-4 desaturase subsequently designated as carotenoid β-ring 4-dehydrogenase (CBFD) was identified in Adonis aestivalis using a visual detection screen: a β-carotene-accumulating E. coli strain was transformed with an Adonis aestivalis flower cDNA library. Orange colored colonies were selected and characterized with regard to their putative ability to form ketocarotenoids. The cDNA's of two encoding genes (cbfd1 and 2 - previously referred to as Keto 1 and 2) were isolated and used in transformed β-carotene producing E. coli strains. It could be shown that both cbfd 1 and 2 exhibited neither 4-ketolase nor 3-hydroxylase activity but a twofold 4-hydroxylase and 3,4-desaturase activity instead. The dual enzymatic activity of cbfd2 results in the formation of 3,4,3',4'-tetradehydroisozeaxanthin via the successive 4- and 4'-hydroxylation of all-trans-β-carotene yielding isocryptoxanthin and isozeaxanthin and the subsequent 3,4-desaturation producing 3,4-didehydroisozeaxanthin and 3,4,3',4'-tetradehydroisozeaxanthin, respectively. Further studies revealed that the carotenoid β-ring 4-dehydrogenase(s) encoded by cbfd1 and cbfd2 catalyzed yet another step in the astaxanthin biosynthesis (flowering plants), i.e. the 3- and 3'-hydroxylation of the β-rings, resulting in the formation of 3S,3'S-astaxanthin via adonirubin. It could be demonstrated that this enzymatic activity was only displayed on the ketonized 4- and 4'-groups, i.e. canthaxanthin and adonirubin.
   enzyme: canthaxanthin 3-hydroxylase [Adonis aestivalis], encoded by Keto1; evidence: PMID 15659105. Note: The Adonis aestivalis gene Keto1 was isolated using a visual detection screen: a β-carotene-accumulating E. colistrain was transformed with an A. aestivalis flower cDNA library; colonies displaying an orange color, as opposed to a yellow coloration, were selected on the basis of their putative ability to form ketocarotenoids. Sequence similarity analysis of Adonis Keto1 matched the gene product to plant β-carotene 3-hydroxylases such as β-zeacarotene hydroxylase [multifunctional], rather than β-carotene 4-ketolases. That being said, when the enzyme was introduced into β-carotene-E. coli strains, the enzyme did not display either 4-ketolase or 3-hydroxylase activity. Instead, it was shown to lead to the production of a variety of compounds indicating that this enzyme most likely has 4-hydroxylase and 3,4-desaturase activities. Using this assay method, the major products obtained from β-carotene were neither echinenone nor canthaxanthin. Instead a variety of 3,4-didehydro- and 4-hydroxy-β-ring intermediates were detected. None of these compounds have been detected in the flowers of Adonis (or any other plants) leading the authors of this study to speculate that the bacterial system might provide a suboptimal proxy system for the events occurring in Adonis chromoplasts. They postulated that these intermediates might be the result of an aberrant or premature release from the Adonis enzymes and might, under normal in vivo conditions be short-lived intermediates. The dual enzymatic activity of Keto1 is thought to result in the formation of enol tautomers which would spontaneously tautomerize to their keto form as is shown in the canthaxanthin biosynthesis pathway. In vivo studies of the enzyme will finally determine whether the activities demonstrated in E. coli are also valid in vitro.
8. adonirubin + 2 reduced ferredoxin [iron-sulfur] cluster + 2 H+ + dioxygen => (3S,3'S)-astaxanthin + 2 oxidized ferredoxin [iron-sulfur] cluster + H2O (EC 1.14.99.-; RXN-8187)
   enzyme: adonirubin 3'-hydroxylase [Haematococcus lacustris], encoded by CRTZ; inhibited by ellipticine; evidence: PMID 10524195, 11445069. Note: An E. coli transformant being able to produce β-carotene due to hosting carotenoid genes from the gram-negative bacteria Erwinia uredovora was utilized as an expression system for cDNA's isolated from cysts of Haematococcus pluvialis. A cDNA (CRTZ) was identified from a Haematococcus cyst cDNA library utilizing the β-carotene hydroxylase from Arabidopsis thaliana as screen probe. CRTZ was cloned and expressed in the genetic engineered E. coli strain and shown to encode a β-carotene 3,3'-hydroxylase catalyzing the symmetric hydroxylation of the 3- and 3'-positions of the β-ionone rings of canthaxanthin and adonirubin yielding adonirubin and 3S,3'S-astaxanthin, respectively. In addition, the CRTZ encoded β-carotene hydroxylase was able to accept all-trans-β-carotene forming β-cryptoxanthin and after further hydroxylation at the 3'-position zeaxanthin. The expression of CRTZ which occurs only in stress-induced cyst cells of Haematococcus pluvialis supports the view that the bifunctional β-carotene 3,3'-hydroxylase is involved in the making of 3S,3'S-astaxanthin. The exact mechanism of the reactions have not yet been fully elucidated but the requirement of oxygen, reduction equivalents and the complete abolishment of 3S,3'S-astaxanthin production when a cytochrome P450 specific inhibitor was used and only canthaxanthin accumulated strongly indicates the involvement of a cytochrome P450 dependent hydroxylase.
   enzyme: adonirubin 3'-hydroxylase [Adonis aestivalis], encoded by cbfd2; evidence: PMID 15659105, 21862704. Note: The enzymatic activity of a carotenoid β-ring 4-hydroxylase and β-ring 3-4 desaturase subsequently designated as carotenoid β-ring 4-dehydrogenase (CBFD) was identified in Adonis aestivalis using a visual detection screen: a β-carotene-accumulating E. coli strain was transformed with an Adonis aestivalis flower cDNA library. Orange colored colonies were selected and characterized with regard to their putative ability to form ketocarotenoids. The cDNA's of two encoding genes (cbfd1 and 2 - previously referred to as Keto 1 and 2) were isolated and used in transformed β-carotene producing E. coli strains. It could be shown that both cbfd 1 and 2 exhibited neither 4-ketolase nor 3-hydroxylase activity but a twofold 4-hydroxylase and 3,4-desaturase activity instead. The dual enzymatic activity of cbfd2 results in the formation of 3,4,3',4'-tetradehydroisozeaxanthin via the successive 4- and 4'-hydroxylation of all-trans-β-carotene yielding isocryptoxanthin and isozeaxanthin and the subsequent 3,4-desaturation producing 3,4-didehydroisozeaxanthin and 3,4,3',4'-tetradehydroisozeaxanthin, respectively. Further studies revealed that the carotenoid β-ring 4-dehydrogenase(s) encoded by cbfd1 and cbfd2 catalyzed yet another step in the astaxanthin biosynthesis (flowering plants), i.e. the 3- and 3'-hydroxylation of the β-rings, resulting in the formation of 3S,3'S-astaxanthin via adonirubin. It could be demonstrated that this enzymatic activity was only displayed on the ketonized 4- and 4'-groups, i.e. canthaxanthin and adonirubin.
   enzyme: adonirubin 3'-hydroxylase [Adonis aestivalis], encoded by Keto1; evidence: PMID 15659105. Note: The Adonis aestivalis gene Keto1 was isolated using a visual detection screen: a β-carotene-accumulating E. colistrain was transformed with an A. aestivalis flower cDNA library; colonies displaying an orange color, as opposed to a yellow coloration, were selected on the basis of their putative ability to form ketocarotenoids. Sequence similarity analysis of Adonis Keto1 matched the gene product to plant β-carotene 3-hydroxylases such as β-zeacarotene hydroxylase [multifunctional], rather than β-carotene 4-ketolases. That being said, when the enzyme was introduced into β-carotene-E. coli strains, the enzyme did not display either 4-ketolase or 3-hydroxylase activity. Instead, it was shown to lead to the production of a variety of compounds indicating that this enzyme most likely has 4-hydroxylase and 3,4-desaturase activities. Using this assay method, the major products obtained from β-carotene were neither echinenone nor canthaxanthin. Instead a variety of 3,4-didehydro- and 4-hydroxy-β-ring intermediates were detected. None of these compounds have been detected in the flowers of Adonis (or any other plants) leading the authors of this study to speculate that the bacterial system might provide a suboptimal proxy system for the events occurring in Adonis chromoplasts. They postulated that these intermediates might be the result of an aberrant or premature release from the Adonis enzymes and might, under normal in vivo conditions be short-lived intermediates. The dual enzymatic activity of Keto1 is thought to result in the formation of enol tautomers which would spontaneously tautomerize to their keto form as is shown in the canthaxanthin biosynthesis pathway. In vivo studies of the enzyme will finally determine whether the activities demonstrated in E. coli are also valid in vitro.

Genes (5): cbfd2, Keto1, hbfd1, hbfd2, CRTZ
